Organism: Wigglesworthia glossinidia brevipalpis

Sub-pathway: pyridoxine 5'-phosphate from D-erythrose 4-phosphate
Step 2 of 5: Erythronate-4-phosphate dehydrogenase, gene pdxB (WIGBR3080), UniProt Q8D2P6, EC 1.1.1.290
  4-phospho-D-erythronate + NAD(+) = (R)-3-hydroxy-2-oxo-4-phosphooxybutanoate + NADH + H(+) [RHEA:18829]
  Location: Cytoplasm
  Function: Catalyzes the oxidation of erythronate-4-phosphate to 3-hydroxy-2-oxo-4-phosphonooxybutanoate.
  Evidence for the pathway: by sequence model
Step 3 of 5: Phosphoserine aminotransferase, gene serC (WIGBR4860), UniProt Q8D268, EC 2.6.1.52
  O-phospho-L-serine + 2-oxoglutarate = 3-phosphooxypyruvate + L-glutamate [RHEA:14329]
  4-(phosphooxy)-L-threonine + 2-oxoglutarate = (R)-3-hydroxy-2-oxo-4-phosphooxybutanoate + L-glutamate [RHEA:16573]
  Cofactors: pyridoxal 5'-phosphate
  Location: Cytoplasm
  Function: Catalyzes the reversible conversion of 3-phosphohydroxypyruvate to phosphoserine and of 3-hydroxy-2-oxo-4-phosphonooxybutanoate to phosphohydroxythreonine.
  Evidence for the pathway: by sequence model
Step 4 of 5: 4-hydroxythreonine-4-phosphate dehydrogenase, gene pdxA (WIGBR0190), UniProt Q8D3I2, EC 1.1.1.262
  4-(phosphooxy)-L-threonine + NAD(+) = 3-amino-2-oxopropyl phosphate + CO2 + NADH [RHEA:32275]
  Cofactors: Zn(2+), Mg(2+), Co(2+)
  Location: Cytoplasm
  Function: Catalyzes the NAD(P)-dependent oxidation of 4-(phosphooxy)-L-threonine (HTP) into 2-amino-3-oxo-4-(phosphooxy)butyric acid which spontaneously decarboxylates to form 3-amino-2-oxopropyl phosphate (AHAP).
  Evidence for the pathway: by sequence model
Step 5 of 5: Pyridoxine 5'-phosphate synthase, gene pdxJ (WIGBR1970), UniProt Q8D304, EC 2.6.99.2
  3-amino-2-oxopropyl phosphate + 1-deoxy-D-xylulose 5-phosphate = pyridoxine 5'-phosphate + phosphate + 2 H2O + H(+) [RHEA:15265]
  Location: Cytoplasm
  Function: Catalyzes the complicated ring closure reaction between the two acyclic compounds 1-deoxy-D-xylulose-5-phosphate (DXP) and 3-amino-2-oxopropyl phosphate (1-amino-acetone-3-phosphate or AAP) to form pyridoxine 5'-phosphate (PNP) and inorganic phosphate.
  Evidence for the pathway: by sequence model

Pathway: pyridoxine 5'-phosphate biosynthesis (cofactor biosynthesis) in Wigglesworthia glossinidia brevipalpis.
